MNXR154260: Acyl-CoA: diacylglycerol acyltransferase (20:5(5Z,8Z,11Z,14Z,17Z)/20:5(5Z,8Z,11Z,14Z,17Z)/20:5(5Z,8Z,11Z,14Z,17Z))

Reaction: 1,2-Diacyl-sn-glycerol(20:5(5Z,8Z,11Z,14Z,17Z)/20:5(5Z,8Z,11Z,14Z,17Z)) + (5Z,8Z,11Z,14Z,17Z)-eicosapentaenoyl-CoA = Triacylglycerol (20:5(5Z,8Z,11Z,14Z,17Z)/20:5(5Z,8Z,11Z,14Z,17Z)/20:5(5Z,8Z,11Z,14Z,17Z)) + CoA
Not balanced or not checked.

The same reaction in each source database:
- BiGG ACOADAGAT_EPA_EPA_EPA_c (Acyl-CoA: diacylglycerol acyltransferase (20:5(5Z,8Z,11Z,14Z,17Z)/20:5(5Z,8Z,11Z,14Z,17Z)/20:5(5Z,8Z,11Z,14Z,17Z))): Coenzyme A + Triacylglycerol (20:5(5Z,8Z,11Z,14Z,17Z)/20:5(5Z,8Z,11Z,14Z,17Z)/20:5(5Z,8Z,11Z,14Z,17Z)) = Timnodonyl coenzyme A + 1,2-Diacyl-sn-glycerol(20:5(5Z,8Z,11Z,14Z,17Z)/20:5(5Z,8Z,11Z,14Z,17Z))
